MNXR203042: reaction in the MetaNetX namespace

Reaction: (S)-malate [side 1] + glycolate [side 2] = (S)-malate [side 2] + glycolate [side 1]
Mass and charge balanced. Transport between compartments.
Compounds:
- (S)-malate (MNXM1107192; chebi:15589), C4H4O5, charge -2, SMILES O=C([O-])C[C@H](O)C(=O)[O-]
- glycolate (MNXM222; chebi:29805), C2H3O3, charge -1, SMILES O=C([O-])CO

The same reaction in each source database:
- Rhea 79483: glycolate(in) + (S)-malate(out) = glycolate(out) + (S)-malate(in)
